# midline 1
KEGG ortholog K08285
Symbol: TRIM18, MID1
EC: 2.3.2.27

Pathways
Ubiquitin mediated proteolysis (map04120)

Diseases
Opitz-GBBB syndrome (H00583)

Functional classification
KEGG Orthology (KO) > Brite Hierarchies > Protein families: genetic information processing > Ubiquitin system
Enzymes > 2. Transferases > 2.3  Acyltransferases > 2.3.2  Aminoacyltransferases > 2.3.2.27  RING-type E3 ubiquitin transferase
Ubiquitin system > Ubiquitin ligases (E3) > Single Ring-finger type E3 > TRIM/RBCC proteins

Genes in model organisms
Homo sapiens (human): MID1
Mus musculus (house mouse): Mid1
Rattus norvegicus (rat): Mid1
Danio rerio (zebrafish): mid1

References
Trockenbacher A et al. MID1, mutated in Opitz syndrome, encodes an ubiquitin ligase that targets phosphatase 2A for degradation. Nat Genet 29:287-94 (2001) doi:10.1038/ng762
